Reaction: 2 isomaltose (MNXM1107787) = alpha-isomaltosyl-(1->3)-isomaltose (MNXM164517) + H2O (WATER)
Mass and charge balanced.
Compounds:
- isomaltose (MNXM1107787; chebi:28189), C12H22O11, charge 0, SMILES OC[C@H]1O[C@H](OC[C@H]2OC(O)[C@H](O)[C@@H](O)[C@@H]2O)[C@H](O)[C@@H](O)[C@@H]1O
- alpha-isomaltosyl-(1->3)-isomaltose (MNXM164517; chebi:136823), C24H42O21, charge 0, SMILES OC[C@H]1O[C@H](OC[C@H]2O[C@H](O[C@@H]3[C@@H](O)[C@@H](OC[C@H]4OC(O)[C@H](O)[C@@H](O)[C@@H]4O)O[C@H](CO)[C@H]3O)[C@H](O)[C@@H](O)[C@@H]2O)[C@H](O)[C@@H](O)[C@@H]1O
- H2O (WATER; mnx:WATER), H2O, charge 0, SMILES [H]O[H]

The same reaction in each source database:
- KEGG: alpha-Isomaltosyl-1,3-isomaltose + H2O <=> 2 Isomaltose
- MetaCyc: alpha-isomaltosyl-(1->3)-isomaltose + H2O => 2 isomaltose
- Rhea: alpha-isomaltosyl-(1->3)-isomaltose + H2O = 2 isomaltose
- ModelSEED: H2O + alpha-D-glucopyranosyl-(1->6)-alpha-D-glucopyranosyl-(1->3)-alpha-D-glucopyranosyl-(1->6)-D-glucopyranose = 2 Brachiose

Names: 1,3-alpha-isomaltohydrolase (configuration-retaining); 1,3-alpha-isomaltosidase
EC numbers: 3.2.1.204 (1,3-alpha-isomaltosidase)
Source identifiers: KEGG R11790, MetaCyc RXN-18151, Rhea 52748, ModelSEED rxn47776
MetaNetX MNXR121443
